MNXR170954: very-long-chain acyl-lipid omega-9 desaturase

Reaction: 2 Fe(II)-[cytochrome b5] (MNXM1090125) + O2 (MNXM735438) + a 1-tetracosanoyl-2-acyl-phosphoglycerolipid (MNXM742775) = 2 Fe(III)-[cytochrome b5] (MNXM1090126) + a 1-[(15Z)-tetracos-15-enoyl]-2-acyl-phosphoglycerolipid (MNXM742776) + 2 H2O (WATER)
Not balanced or not checked.
Compounds:
- Fe(II)-[cytochrome b5] (MNXM1090125; rheaG:10438)
- O2 (MNXM735438; chebi:15379), O2, charge 0, SMILES O=O
- a 1-tetracosanoyl-2-acyl-phosphoglycerolipid (MNXM742775; chebi:142021), C28H52O8P*2, charge -1, SMILES [*]OP(=O)([O-])OC[C@@H](COC(=O)CCCCCCCCCCCCCCCCCCCCCCC)OC([*])=O
- Fe(III)-[cytochrome b5] (MNXM1090126; rheaG:10439)
- a 1-[(15Z)-tetracos-15-enoyl]-2-acyl-phosphoglycerolipid (MNXM742776; chebi:142022), C28H50O8P*2, charge -1, SMILES [*]OP(=O)([O-])OC[C@@H](COC(=O)CCCCCCCCCCCCC/C=C\CCCCCCCC)OC([*])=O
- H2O (WATER; mnx:WATER), H2O, charge 0, SMILES [H]O[H]
EC numbers: 1.14.19.75 (very-long-chain acyl-lipid omega-9 desaturase)

The same reaction in each source database:
- Rhea 57604: a 1-tetracosanoyl-2-acyl-phosphoglycerolipid + 2 Fe(II)-[cytochrome b5] + O2 + 2 H(+) = a 1-[(15Z)-tetracos-15-enoyl]-2-acyl-phosphoglycerolipid + 2 Fe(III)-[cytochrome b5] + 2 H2O
